A lipid-related gene of Arabidopsis thaliana (LIPID MAPS Proteome Database).

EC Number: 1.14.13.132
Catalytic Activity: Squalene + NADPH + O(2) = (3S)-2,3-epoxy-2,3- dihydrosqualene + NADP(+) + H(2)O. {ECO:0000269 PubMed:17426032}.
Cofactor: Name=FAD; Xref=ChEBI:CHEBI:57692; Evidence={ECO:0000250};
Function: Catalyzes the first oxygenation step in sterol biosynthesis and is suggested to be one of the rate-limiting enzymes in this pathway. Can produce not only oxidosqualene, but also 2,3:22,23-dioxidosqualene. {ECO:0000269 PubMed:17426032}.
Pathway: Terpene metabolism; lanosterol biosynthesis; lanosterol from farnesyl diphosphate: step 2/3.
Similarity: Belongs to the squalene monooxygenase family. {ECO:0000305}.
Subcellular Location: Membrane {ECO:0000305}; Multi-pass membrane protein {ECO:0000305}.
Tissue Specificity: Expressed in seedlings, leaves, stems, inflorescences and siliques. {ECO:0000269 PubMed:17426032}.
KEGG pathways: Sesquiterpenoid and triterpenoid biosynthesis; Steroid biosynthesis
Reactome pathways: Activation of gene expression by SREBF (SREBP); Cholesterol biosynthesis
GO function: flavin adenine dinucleotide binding (IEA); squalene monooxygenase activity (IGI)
GO process: response to jasmonic acid (IEP); response to wounding (IEP); sterol biosynthetic process (TAS)
GO component: integral component of membrane (IEA)
Domains: Aromatic-ring hydroxylase-like; Squalene_epoxidase

Together, these records describe SQE3, squalene epoxidase 3 (Arabidopsis thaliana).